MNXR195273: reaction in the MetaNetX namespace

Reaction: acetyl-CoA (MNXM1104266) + UDP-alpha-D-glucosamine (MNXM1104814) = UDP-N-acetyl-alpha-D-glucosamine (MNXM1104529) + H(+) (MNXM1) + CoA (MNXM727276)
Mass and charge balanced.
EC numbers: 2.3.1

The same reaction in each source database:
- SABIO-RK 15911: Acetyl-CoA + UDPglucosamine = Coenzyme A + UDP-N-acetyl-D-glucosamine
